Triosephosphate isomerase A (gene TPI1A, UniProt Q1MTI4, HMDBP13010); also called TIM-A, Methylglyoxal synthase A, Triose-phosphate isomerase A

Organism: Danio rerio
EC: 5.3.1.1, 4.2.3.3
Specific function: Triosephosphate isomerase is an extremely efficient metabolic enzyme that catalyzes the interconversion between dihydroxyacetone phosphate (DHAP) and D-glyceraldehyde-3-phosphate (G3P) in glycolysis and gluconeogenesis.It is also responsible for the non-negligible production of methylglyoxal a reactive cytotoxic side-product that modifies and can alter proteins, DNA and lipids.
Domains: TIM (PF00121)

Pathways:
Biosynthesis of amino acids (map01230); Carbon metabolism (map01200); Fructose and mannose metabolism (map00051); gluconeogenesis; glycolysis; Glycolysis / Gluconeogenesis (map00010); Inositol phosphate metabolism (map00562)

Gene Ontology:
Biological process: gluconeogenesis; glyceraldehyde-3-phosphate biosynthetic process; glycolysis; glycerol catabolic process; methylglyoxal biosynthetic process
Cellular component: cytosol
Molecular function: protein homodimerization activity; triose-phosphate isomerase activity; methylglyoxal synthase activity

References:
PMID 23594743, PMID 11606544